Automatic matches of the figure's words to Mus musculus gene names (unchecked): Sh3, Cdkl5, Rac1

Caption: PSD-95 protein interactions are interrupted by Ca2+ influx which affects also PSD-95 relation with actin networks. A. PSD-95 is anchored on the postsynaptic membrane via palmitoylation at Cys3 and Cys5 and α-actinin anchoring. Through binding the N-terminus of palmitoylated PSD-95, CDKL5 is targeted to postsynaptic sites where it forms a complex with Rac1 to regulate the actin cytoskeleton via the Rac1 signaling pathway. B. Upon activity-induced Ca2+ influx through NMDAR, activated calmodulin (CaM), due to Ca2+ binding, caps the N-terminal of PSD-95, leading to blocked accessibility of palmitoylation sites and binding sites for CDKL5 and α-actinin. This process results in downregulation of PSD-95 palmitoylation and release of PSD-95 from the postsynaptic membrane. As a result, CDKL5 will also be released from the synapses and fail to form complexes with Rac1. Illustration based on [, –]. One squiggle denotes one palmitoyl chain attached to PSD-95
Paper: Roles of palmitoylation in structural long-term synaptic plasticity. Benjun Ji, et al. Mol Brain. 2021;14:8. PMC7802216, F3
Pathway figure: PSD-95 protein interactions are interrupted by Ca2+ influx which affects also PSD-95 relation with actin networks
